Organism: Mus musculus

Receptors in cell-cell communication lists:
1. Crhr2 (Corticotropin-releasing hormone receptor 2): listed by Baccin 2020, Cain 2020, CellChatDB v2, CellTalkDB, ConnectomeDB2025, LIANA mouse consensus, NicheNet v1, OmniPath ligrecextra, Skelly 2018, Yuzwa 2016; UCN signalling; secreted signaling; KEGG: mmu04080; stimulation; secreted ligand; curators' verdict: not expressed; PMID 30465153, 21476084, 11226328, 11329063, 11416224, 15450949
2. Crhr1 (Corticotropin-releasing hormone receptor 1): listed by Baccin 2020, Cain 2020, CellChatDB v2, CellTalkDB, ConnectomeDB2025, LIANA mouse consensus, NicheNet v1, OmniPath ligrecextra, Skelly 2018; UCN signalling; secreted signaling; KEGG: mmu04080; stimulation; secreted ligand; curators' verdict: not expressed; PMID 21476084, 11416224, 15450949
3. Il10rb (Interleukin-10 receptor subunit beta): listed by Baccin 2020, Cain 2020, CellTalkDB, LIANA mouse consensus, NicheNet v1, Yuzwa 2016; predicted; secreted ligand; curators' verdict: not expressed; PMID 11416224
4. Q8VHM7: listed by OmniPath ligrecextra; PMID 11416224

Ligand: Ucn2
Protein name: Urocortin-2